A compound

[Properties]
* Formula: C10H14O4
* Exact mass: 198.0892
* Mol weight: 198.22

[Reactions]
* 1,2-Bis(3,4-dimethoxyphenyl)propane-1,3-diol + Hydrogen peroxide <=> Veratraldehyde + this compound + H2O (R04461, EC 1.11.1.14)

Name of this compound: 1-(3,4-Dimethoxyphenyl)ethane-1,2-diol
KEGG compound C16644

[Cross-references]
* PubChem: 51090969
* ChEBI: 17007
* J-GLOBAL: J1.252.359I
